Pathway figure: Multi-enzyme catalytic and ROS scavenging mechanisms of Pt-ECDs
Paper: Platinum-doped emodin carbon dots mitigate sepsis-induced lung injury by targeting the gut-lung axis. Honghao Song, et al. J Nanobiotechnology. 2026;24(NA). PMC12849688, F4

Caption: The multi-enzyme catalytic and ROS scavenging mechanisms of Pt-ECDs. (A) Illustrated atomic structures of ECDs and Pt-ECDs, where the atoms are color-coded as follows: Pt (grey), C (brown), H (pink), and O (red). (B) Visualized charge redistribution upon Pt adsorption on the carbon dots monolayer. (C) Charge redistribution upon Pt adsorption on the carbon dots monolayer. The loss (purple) and gain (green) of electron density are clearly shown. (D, F, H, J) Energy diagrams illustrating the possible catalytic reaction pathways of (D) SOD-like enzymes, (F) CAT-like enzymes, (H) GPx-like enzymes and (J) OH·removal on ECD and Pt-ECD surfaces, respectively. Corresponding insets display the initial, multiple plausible intermediate, and final configurations. (E, G, I, K) Mechanisms for ECDs of (E) SOD-like enzymes, (G) CAT-like enzymes, (I) GPx-like enzymes and (K) OH· removal reaction respectively
